Ortholog: killer cell lectin-like receptor subfamily A member 8
KEGG ortholog K24239
Symbol: KLRA8, Ly49H

Pathways:
- Natural killer cell mediated cytotoxicity (map04650)

Functional classification:
- KEGG Orthology (KO) > Brite Hierarchies > Protein families: signaling and cellular processes > Lectins
- Lectins > C-Type lectins > Gropu 5: NK-cell receptors

Genes in model organisms:
- Mus musculus (house mouse): Klra8

References:
- Makrigiannis AP et al. Class I MHC-binding characteristics of the 129/J Ly49 repertoire. J Immunol 166:5034-43 (2001) doi:10.4049/jimmunol.166.8.5034
